SmbA, SmbB biosynthetic gene cluster from Streptococcus mutans (MIBiG BGC0000552)

Organism: Streptococcus mutans (NCBI taxon 1309)
Biosynthetic class: ribosomal, RiPP (RiPP type Lanthipeptide)
Locus: AB179778.1
Annotation: completeness unknown, quality questionable.

Compounds
- SmbA
- SmbB

Genes, in cluster order
- smbM1 (BAD72771.1): modifying enzyme for proSmb. predicted role: biosynthetic; domains DUF4135, LANC_like
- smbF (BAD72772.1). predicted role: transport
- smbT (BAD72773.1)
- smbM2 (BAD72774.1): modifying enzyme for proSmb. predicted role: biosynthetic; domains DUF4135, LANC_like
- smbG (BAD72775.1). predicted role: transport; domains Peptidase_C39
- smbA (BAD72776.1): SmbA precursor
- smbB (BAD72777.1): SmbB precursor. predicted role: biosynthetic, additional; domains mature_ha

References: PMID 15673730